Organism: Mycobacterium bovis (strain BCG / Tokyo 172 / ATCC 35737 / TMC 1019)

Sub-pathway: N-acetyl-alpha-D-glucosamine 1-phosphate from alpha-D-glucosamine 6-phosphate (route II)
Step 2 of 2: Bifunctional protein GlmU, gene glmU (JTY_1047), UniProt C1AM09, EC 2.7.7.23, 2.3.1.157
  alpha-D-glucosamine 1-phosphate + acetyl-CoA = N-acetyl-alpha-D-glucosamine 1-phosphate + CoA + H(+) [RHEA:13725]
  N-acetyl-alpha-D-glucosamine 1-phosphate + UTP + H(+) = UDP-N-acetyl-alpha-D-glucosamine + diphosphate [RHEA:13509]
  Cofactors: Mg(2+)
  Location: Cytoplasm
  Function: Catalyzes the last two sequential reactions in the de novo biosynthetic pathway for UDP-N-acetylglucosamine (UDP-GlcNAc). The C-terminal domain catalyzes the transfer of acetyl group from acetyl coenzyme A to glucosamine-1-phosphate (GlcN-1-P) to produce N-acetylglucosamine-1-phosphate (GlcNAc-1-P), which is converted into UDP-GlcNAc by the transfer of uridine 5-monophosphate (from uridine 5-triphosphate), a reaction catalyzed by the N-terminal domain.
  Evidence for the pathway: by sequence model

Sub-pathway: UDP-N-acetyl-alpha-D-glucosamine from N-acetyl-alpha-D-glucosamine 1-phosphate
Step 1 of 1: Bifunctional protein GlmU, gene glmU (JTY_1047), UniProt C1AM09, EC 2.7.7.23, 2.3.1.157
  alpha-D-glucosamine 1-phosphate + acetyl-CoA = N-acetyl-alpha-D-glucosamine 1-phosphate + CoA + H(+) [RHEA:13725]
  N-acetyl-alpha-D-glucosamine 1-phosphate + UTP + H(+) = UDP-N-acetyl-alpha-D-glucosamine + diphosphate [RHEA:13509]
  Cofactors: Mg(2+)
  Location: Cytoplasm
  Evidence for the pathway: by sequence model

Pathway: UDP-N-acetyl-alpha-D-glucosamine biosynthesis (nucleotide-sugar biosynthesis) in Mycobacterium bovis (strain BCG / Tokyo 172 / ATCC 35737 / TMC 1019).
